GA13 negatively controls osteoclastogenesis through inhibition of the Akt-GSK3Beta-NFATc1 signalling pathway
Gα13 negatively controls osteoclastogenesis through inhibition of the Akt-GSK3β-NFATc1 signalling pathway. Mengrui Wu, et al. Nat Commun. 2017;8:13700. PMC5253683, F8

CNF toxin, Rho activator; C3 toxin, Rho inhibitor.

Text mining of the figure suggests these Homo sapiens genes: TRAF6, GNA13, C3, RHOA, NFATC1, CTSK
